Curated chemical-gene interactions, Comparative Toxicogenomics Database (part 16 of 50)
Organism: Mus musculus

- the compound promotes the reaction [nickel chloride results in increased expression of IL1B mRNA] (PMID 16687389)
- the compound promotes the reaction [Polystyrenes results in increased expression of IL1B mRNA] (PMID 35833596)
- the compound promotes the reaction [Polystyrenes results in increased expression of IL1B protein] (PMID 35833596)
- the compound promotes the reaction [satratoxin G results in increased expression of IL1B mRNA] (PMID 16687389)
- the compound promotes the reaction [Shiga Toxin results in increased expression of IL1B mRNA] (PMID 16687389)
- the compound promotes the reaction [Tetrachlorodibenzodioxin results in increased expression of IL1B mRNA] (PMID 16687389)
- the compound promotes the reaction [triphenyltin chloride results in increased expression of IL1B mRNA] (PMID 16687389)
- the compound promotes the reaction [Zearalenone results in increased expression of IL1B mRNA] (PMID 16687389)
- [the compound results in increased abundance of Prostaglandin D2] which results in increased expression of IL1B protein (PMID 21166666)
- the compound results in increased expression of and results in increased activity of IL1B protein (PMID 21200322)
- the compound results in increased expression of and results in increased secretion of IL1B protein (PMID 18786831, 21383241, 22595195)
- [the compound results in increased susceptibility to bakuchiol] which results in increased expression of IL1B protein (PMID 38969277)
- [the compound results in increased susceptibility to bavachinin] which results in increased expression of IL1B protein (PMID 38969277)
- [the compound results in increased susceptibility to corylin] which results in increased expression of IL1B protein (PMID 38969277)
- [the compound results in increased susceptibility to Cullen corylifolium extract] which results in increased expression of IL1B protein (PMID 38969277)
- [the compound results in increased susceptibility to isobavachalcone] which results in increased expression of IL1B protein (PMID 38969277)
- [the compound results in increased susceptibility to isobavachin] which results in increased expression of IL1B protein (PMID 38969277)
- [the compound results in increased susceptibility to Silicon Dioxide] which results in increased secretion of IL1B protein (PMID 36860548)
- lipoxin A4 inhibits the reaction [the compound results in increased expression of IL1B mRNA] (PMID 21831303)
- lipoxin A4 inhibits the reaction [the compound results in increased secretion of IL1B protein] (PMID 21831303)
- loganin inhibits the reaction [the compound results in increased expression of IL1B mRNA] (PMID 35279615)
- Lovastatin inhibits the reaction [the compound results in increased expression of IL1B mRNA] (PMID 18809656)
- LRRK2 protein affects the reaction [the compound results in increased secretion of IL1B protein] (PMID 32247534)
- luteolin 3'-glucuronide inhibits the reaction [the compound results in increased expression of IL1B mRNA] (PMID 27170112)
- luteolin-7-O-glucuronide inhibits the reaction [the compound results in increased expression of IL1B mRNA] (PMID 27170112, 32187984)
- Luteolin inhibits the reaction [the compound results in increased secretion of IL1B protein] (PMID 37390879)
- lycium barbarum polysaccharide inhibits the reaction [the compound results in increased expression of IL1B mRNA] (PMID 35099110)
- lycium barbarum polysaccharide inhibits the reaction [the compound results in increased expression of IL1B protein] (PMID 35099110)
- malvidin inhibits the reaction [the compound results in increased cleavage of IL1B protein] (PMID 38135199)
- malvidin inhibits the reaction [the compound results in increased expression of IL1B mRNA] (PMID 38135199)
- MAPK14 protein inhibits the reaction [Esculin inhibits the reaction [the compound results in increased expression of IL1B protein]] (PMID 39142713)
- Masoprocol inhibits the reaction [the compound results in increased expression of IL1B mRNA] (PMID 8186192)
- maytenonic acid inhibits the reaction [the compound results in increased cleavage of IL1B protein] (PMID 27751938)
- maytenonic acid inhibits the reaction [the compound results in increased expression of IL1B mRNA] (PMID 27751938)
- Melatonin inhibits the reaction [the compound results in increased expression of IL1B mRNA] (PMID 21461237)
- Melitten inhibits the reaction [the compound results in increased expression of IL1B mRNA] (PMID 17570326)
- Memantine inhibits the reaction [the compound results in increased expression of IL1B protein] (PMID 34474083)
- Menthol inhibits the reaction [[Alendronate co-treated with the compound] results in increased expression of IL1B protein] (PMID 20304105)
- methyldithiocarbamate inhibits the reaction [the compound results in increased expression of IL1B mRNA] (PMID 15933225, 24056979)
- methyldithiocarbamate inhibits the reaction [the compound results in increased secretion of IL1B protein] (PMID 19339665, 24056979)
- MGLL protein affects the reaction [the compound affects the secretion of IL1B protein] (PMID 30301768)
- [Midazolam co-treated with the compound] affects the expression of IL1B mRNA (PMID 37330271)
- Minocycline inhibits the reaction [the compound results in increased expression of IL1B mRNA] (PMID 22024136)
- MIR141 inhibits the reaction [the compound results in increased expression of IL1B protein] (PMID 34289745)
- MIR381 mRNA affects the reaction [Dexmedetomidine inhibits the reaction [the compound results in increased secretion of IL1B protein]] (PMID 30102002)
- MIR381 mRNA inhibits the reaction [the compound results in increased secretion of IL1B protein] (PMID 30102002)
- MIR483 mRNA promotes the reaction [the compound results in increased expression of and results in increased secretion of IL1B protein] (PMID 32062619)
- MIR483 mRNA promotes the reaction [the compound results in increased expression of IL1B mRNA] (PMID 32062619)
- MIR99B mRNA affects the reaction [the compound results in increased expression of IL1B protein] (PMID 33109608)
- MIR99B mRNA affects the reaction [RELA protein affects the reaction [the compound results in increased expression of IL1B protein]] (PMID 33109608)
- MJN110 affects the reaction [the compound affects the secretion of IL1B protein] (PMID 30301768)
- ML-265 inhibits the reaction [the compound results in increased expression of IL1B protein] (PMID 38218310)
- [Monocrotaline co-treated with the compound] results in increased secretion of IL1B protein (PMID 21327618)
- monotropein inhibits the reaction [the compound results in increased expression of IL1B mRNA] (PMID 23261679)
- monotropein inhibits the reaction [the compound results in increased expression of IL1B protein] (PMID 23261679)
- morin inhibits the reaction [[the compound co-treated with Thioglycolates] results in increased expression of IL1B mRNA] (PMID 22698256)
- morin inhibits the reaction [the compound results in increased expression of IL1B mRNA] (PMID 22698256)
- morroniside inhibits the reaction [the compound results in increased expression of IL1B mRNA] (PMID 35279615)
- N-(1,2,3,5,6,7-hexahydro-S-indacen-4-ylcarbamoyl)-4-(2-hydroxy-2-propanyl)-2-furansulfonamide inhibits the reaction [[the compound co-treated with Adenosine Triphosphate] results in increased expression of and results in increased secretion of IL1B protein] (PMID 36088791)
- N-(1,2,3,5,6,7-hexahydro-S-indacen-4-ylcarbamoyl)-4-(2-hydroxy-2-propanyl)-2-furansulfonamide inhibits the reaction [[the compound co-treated with bavachinin] results in increased expression of IL1B protein] (PMID 38969277)
- N-(1,2,3,5,6,7-hexahydro-S-indacen-4-ylcarbamoyl)-4-(2-hydroxy-2-propanyl)-2-furansulfonamide inhibits the reaction [[the compound results in increased susceptibility to bavachinin] which results in increased expression of IL1B protein] (PMID 38969277)
- (N-(1-(((cyanoimino)(5-quinolinylamino) methyl) amino)-2,2-dimethylpropyl)-2-(3,4-dimethoxyphenyl)acetamide) inhibits the reaction [Adenosine Triphosphate inhibits the reaction [the compound results in increased expression of IL1B protein]] (PMID 26068648)
- (N-(1-(((cyanoimino)(5-quinolinylamino) methyl) amino)-2,2-dimethylpropyl)-2-(3,4-dimethoxyphenyl)acetamide) inhibits the reaction [[the compound co-treated with Adenosine Triphosphate] results in increased secretion of IL1B protein] (PMID 26068648)
- N-(4-O-glycerol-3-methoxybenzyl)nonivamide inhibits the reaction [the compound results in increased expression of IL1B protein] (PMID 17855475)
- N-acetyl-tyrosyl-valyl-alanyl-aspartyl chloromethyl ketone inhibits the reaction [[the compound co-treated with Adenosine Triphosphate] results in increased cleavage of and results in increased secretion of IL1B protein] (PMID 26819091)
- naringenin inhibits the reaction [the compound results in increased expression of IL1B mRNA] (PMID 37880698)
- naringenin inhibits the reaction [the compound results in increased expression of IL1B protein] (PMID 37880698)
- NEAT1 affects the reaction [the compound results in increased expression of IL1B protein] (PMID 34687491)
- NFE2L2 protein affects the reaction [cobaltiprotoporphyrin inhibits the reaction [the compound results in increased expression of IL1B mRNA]] (PMID 25171655)
- NFE2L2 protein affects the reaction [[the compound affects the susceptibility to [Air Pollutants results in increased abundance of Particulate Matter]] which results in increased expression of IL1B protein] (PMID 37062408)
- NFE2L2 protein affects the reaction [the compound results in increased expression of IL1B mRNA] (PMID 21382476)
- NFE2L2 protein affects the reaction [salvianolic acid B inhibits the reaction [the compound results in increased secretion of IL1B protein]] (PMID 24991814)
- NFIL3 protein affects the reaction [jujuboside A affects the reaction [[Midazolam co-treated with the compound] affects the expression of IL1B mRNA]] (PMID 37330271)
- NFIL3 protein affects the reaction [jujuboside A affects the reaction [[Midazolam co-treated with the compound] affects the expression of IL1B protein]] (PMID 37330271)
- Nicotine inhibits the reaction [the compound results in increased expression of IL1B mRNA] (PMID 24095726)
- [Nigericin co-treated with the compound] results in increased secretion of IL1B protein (PMID 34118343)
- NLRP3 protein affects the reaction [[[Air Pollutants results in increased abundance of Particulate Matter] results in increased susceptibility to [Dietary Fats co-treated with the compound]] which results in increased secretion of IL1B protein] (PMID 37062408)
- NLRP3 protein affects the reaction [[the compound co-treated with Adenosine Triphosphate] results in increased secretion of and results in increased cleavage of IL1B protein] (PMID 18604214)
- NLRP3 protein affects the reaction [[the compound co-treated with Alum Compounds] results in increased cleavage of and results in increased secretion of IL1B protein] (PMID 18604214)
- NLRP3 protein affects the reaction [[the compound co-treated with [Aluminum Hydroxide co-treated with Magnesium Hydroxide]] results in increased cleavage of and results in increased secretion of IL1B protein] (PMID 18604214)
- NLRP3 protein affects the reaction [[the compound co-treated with Silicon Dioxide] results in increased secretion of and results in increased cleavage of IL1B protein] (PMID 18604214)
- NLRP3 protein affects the reaction [[the compound co-treated with Uric Acid] results in increased secretion of and results in increased cleavage of IL1B protein] (PMID 18604214)
- NLRP3 protein promotes the reaction [[the compound co-treated with aluminum sulfate] results in increased secretion of IL1B protein] (PMID 24158569)
- NLRP3 protein promotes the reaction [[the compound co-treated with nickel chloride] results in increased secretion of IL1B protein] (PMID 24158569)
- NLRP3 protein promotes the reaction [the compound results in increased expression of IL1B mRNA] (PMID 35099110)
- NLRP3 protein promotes the reaction [the compound results in increased expression of IL1B protein] (PMID 35099110)
- N,N,N',N'-tetrakis(2-pyridylmethyl)ethylenediamine inhibits the reaction [[the compound co-treated with Adenosine Triphosphate] results in increased cleavage of IL1B protein] (PMID 19130485)
- N,N,N',N'-tetrakis(2-pyridylmethyl)ethylenediamine inhibits the reaction [[the compound co-treated with Adenosine Triphosphate] results in increased secretion of IL1B protein] (PMID 19130485)
- N,N,N',N'-tetrakis(2-pyridylmethyl)ethylenediamine inhibits the reaction [[the compound co-treated with Nigericin] results in increased cleavage of IL1B protein] (PMID 19130485)
- N,N,N',N'-tetrakis(2-pyridylmethyl)ethylenediamine inhibits the reaction [[the compound co-treated with Nigericin] results in increased secretion of IL1B protein] (PMID 19130485)
- Nocodazole inhibits the reaction [the compound results in increased expression of IL1B mRNA] (PMID 33377310)
- NOTCH1 protein affects the reaction [the compound results in increased expression of IL1B mRNA] (PMID 18449946)
- NOTCH1 protein affects the reaction [the compound results in increased expression of IL1B protein] (PMID 18449946)
- notoginsenoside R1 inhibits the reaction [the compound results in increased expression of IL1B mRNA] (PMID 23170834)
- notoginsenoside R1 inhibits the reaction [the compound results in increased expression of IL1B protein] (PMID 23170834)
- NOX4 protein affects the reaction [the compound results in increased expression of IL1B protein] (PMID 36762617)
- NSC 23766 inhibits the reaction [the compound results in increased expression of IL1B mRNA] (PMID 21511011)
- nuciferine inhibits the reaction [the compound results in increased expression of IL1B mRNA] (PMID 29311940, 30145653)
- nuciferine inhibits the reaction [the compound results in increased expression of IL1B protein] (PMID 30145653)
- nuciferine inhibits the reaction [the compound results in increased secretion of IL1B protein] (PMID 29311940)
- [ODN A151 co-treated with carnosol] inhibits the reaction [[the compound results in increased susceptibility to bavachinin] which results in increased expression of IL1B protein] (PMID 38969277)
- ODN A151 inhibits the reaction [[the compound results in increased susceptibility to bavachinin] which results in increased expression of IL1B protein] (PMID 38969277)
- Okadaic Acid inhibits the reaction [[the compound co-treated with Adenosine Triphosphate] results in increased expression of IL1B protein] (PMID 23430110)
- Okadaic Acid inhibits the reaction [[the compound co-treated with Nigericin] results in increased expression of IL1B protein] (PMID 23430110)
- OMDM-1 cpd inhibits the reaction [the compound results in increased secretion of IL1B protein] (PMID 15748152)
- OMDM-2 cpd inhibits the reaction [the compound results in increased secretion of IL1B protein] (PMID 15748152)
- [Organic Chemicals co-treated with the compound] results in increased expression of IL1B mRNA (PMID 32339640)
- palmatine inhibits the reaction [the compound results in increased expression of IL1B protein] (PMID 36169195, 37815058)
- palmatine inhibits the reaction [the compound results in increased secretion of IL1B protein] (PMID 35997646)
- [Palmitates co-treated with the compound] results in increased expression of IL1B protein (PMID 29864471)
- [Palmitic Acid co-treated with the compound] results in increased expression of and results in increased cleavage of IL1B protein (PMID 29650965)
- [Palmitic Acid co-treated with the compound] results in increased secretion of IL1B protein (PMID 29650965)
- panaxytriol inhibits the reaction [the compound results in increased expression of IL1B mRNA] (PMID 33602508)
- PARP1 protein affects the reaction [the compound results in increased expression of IL1B protein] (PMID 11818323)
- Particulate Matter promotes the reaction [[Palmitates co-treated with the compound] results in increased expression of IL1B protein] (PMID 29864471)
- Pentoxifylline promotes the reaction [the compound results in increased expression of IL1B mRNA] (PMID 15711975)
- PF 3845 inhibits the reaction [the compound results in increased expression of IL1B mRNA] (PMID 31121907)
- PF-543 inhibits the reaction [the compound results in increased expression of IL1B protein] (PMID 38218310)
- phenethyl isothiocyanate inhibits the reaction [the compound results in increased expression of IL1B mRNA] (PMID 20423518)
- phlorofucofuroeckol A inhibits the reaction [the compound results in increased secretion of IL1B protein] (PMID 21963823)
- PIAS1 protein inhibits the reaction [MIR483 mRNA promotes the reaction [the compound results in increased expression of and results in increased secretion of IL1B protein]] (PMID 32062619)
- PIAS1 protein inhibits the reaction [MIR483 mRNA promotes the reaction [the compound results in increased expression of IL1B mRNA]] (PMID 32062619)
- [picropodophyllin co-treated with the compound] results in increased expression of IL1B mRNA (PMID 21371294)
- [Pioglitazone co-treated with the compound] results in increased expression of IL1B mRNA (PMID 28138970)
- pirinixic acid inhibits the reaction [the compound results in increased expression of IL1B mRNA] (PMID 21300114)
- pirinixic acid inhibits the reaction [the compound results in increased secretion of IL1B protein] (PMID 15968640)
- Plant Extracts inhibits the reaction [the compound results in increased expression of IL1B mRNA] (PMID 19332304, 21989142, 23352929)
- Plant Extracts inhibits the reaction [the compound results in increased expression of IL1B protein] (PMID 23352929)
- Plant Extracts inhibits the reaction [the compound results in increased secretion of IL1B protein] (PMID 20848677, 21465277, 21827494)
- Plant Oils inhibits the reaction [the compound results in increased expression of IL1B mRNA] (PMID 28906110)
- Plant Oils inhibits the reaction [the compound results in increased expression of IL1B protein] (PMID 28906110)
- PML protein promotes the reaction [[the compound co-treated with Adenosine Triphosphate] results in increased secretion of IL1B protein] (PMID 23430110)
- PML protein promotes the reaction [[the compound co-treated with Uric Acid] results in increased expression of IL1B protein] (PMID 23430110)
- PML protein promotes the reaction [[the compound co-treated with Uric Acid] results in increased secretion of IL1B protein] (PMID 23430110)
- Polyethylene analog promotes the reaction [the compound results in increased secretion of IL1B protein] (PMID 10602080)
- Polysaccharides inhibits the reaction [the compound results in increased expression of IL1B mRNA] (PMID 21322561, 21875662)
- Polysaccharides inhibits the reaction [the compound results in increased expression of IL1B protein] (PMID 21322561, 21875662)
- Polystyrenes promotes the reaction [the compound results in increased expression of IL1B mRNA] (PMID 35833596)
- Polystyrenes promotes the reaction [the compound results in increased expression of IL1B protein] (PMID 35833596)
- PPARG protein affects the reaction [the compound results in increased expression of IL1B mRNA] (PMID 28428136)
- praeruptorin A inhibits the reaction [the compound results in increased expression of IL1B mRNA] (PMID 20842678)
- praeruptorin A inhibits the reaction [the compound results in increased expression of IL1B protein] (PMID 20842678)
- PRDM1 protein inhibits the reaction [the compound results in increased expression of IL1B mRNA] (PMID 33109608)
- PRDX6 protein inhibits the reaction [the compound results in increased expression of and results in increased activity of IL1B protein] (PMID 21200322)
- PRDX6 protein inhibits the reaction [the compound results in increased expression of IL1B mRNA] (PMID 21200322)
- PRDX6 protein inhibits the reaction [the compound results in increased expression of IL1B protein] (PMID 21200322)
- PRDX6 protein inhibits the reaction [the compound results in increased secretion of IL1B protein] (PMID 21200322)
- prim-O-glucosylcimifugin inhibits the reaction [[the compound co-treated with Adenosine Triphosphate] results in increased expression of and results in increased secretion of IL1B protein] (PMID 36088791)
- prim-O-glucosylcimifugin inhibits the reaction [the compound results in increased expression of IL1B protein] (PMID 28839360)
- [procyanidin B3 co-treated with Eicosapentaenoic Acid] inhibits the reaction [the compound results in increased expression of IL1B mRNA] (PMID 22169119)
- protosappanin A inhibits the reaction [the compound results in increased expression of IL1B mRNA] (PMID 28991528)
- protosappanin A inhibits the reaction [the compound results in increased secretion of IL1B protein] (PMID 28991528)
- pterostilbene inhibits the reaction [[the compound co-treated with Thioglycolates] results in increased expression of IL1B mRNA] (PMID 22698256)
- pterostilbene inhibits the reaction [the compound results in increased expression of IL1B mRNA] (PMID 22698256)
- PTGDR protein promotes the reaction [[the compound results in increased abundance of Prostaglandin D2] which results in increased expression of IL1B protein] (PMID 21166666)
- PTPN1 protein promotes the reaction [[Ethanol co-treated with the compound] results in increased expression of IL1B mRNA] (PMID 31711802)
- PTPN1 protein promotes the reaction [[Ethanol co-treated with the compound] results in increased expression of IL1B protein] (PMID 31711802)
- PYCARD protein affects the reaction [[the compound co-treated with Adenosine Triphosphate] results in increased secretion of and results in increased cleavage of IL1B protein] (PMID 18604214)
- PYCARD protein affects the reaction [[the compound co-treated with Alum Compounds] results in increased cleavage of and results in increased secretion of IL1B protein] (PMID 18604214)
- PYCARD protein affects the reaction [[the compound co-treated with [Aluminum Hydroxide co-treated with Magnesium Hydroxide]] results in increased cleavage of and results in increased secretion of IL1B protein] (PMID 18604214)
- PYCARD protein affects the reaction [[the compound co-treated with Silicon Dioxide] results in increased secretion of and results in increased cleavage of IL1B protein] (PMID 18604214)
- PYCARD protein affects the reaction [[the compound co-treated with Uric Acid] results in increased secretion of and results in increased cleavage of IL1B protein] (PMID 18604214)
- PYCARD protein promotes the reaction [[the compound co-treated with aluminum sulfate] results in increased secretion of IL1B protein] (PMID 24158569)
- PYCARD protein promotes the reaction [[the compound co-treated with nickel chloride] results in increased secretion of IL1B protein] (PMID 24158569)
- PYCARD protein promotes the reaction [[the compound co-treated with Poly dA-dT] results in increased secretion of IL1B protein] (PMID 24158569)
- pyrazolanthrone inhibits the reaction [the compound results in increased expression of IL1B mRNA] (PMID 20712904)
- pyrazole analog inhibits the reaction [the compound results in increased expression of IL1B protein] (PMID 33094891)
- [Quercetin co-treated with the compound] affects the expression of IL1B mRNA (PMID 20579867)
- Quercetin inhibits the reaction [Cholesterol promotes the reaction [the compound results in increased secretion of IL1B protein]] (PMID 22869926)
- Quercetin inhibits the reaction [[the compound co-treated with Thioglycolates] results in increased expression of IL1B mRNA] (PMID 22698256)
- Quercetin inhibits the reaction [the compound results in increased expression of IL1B mRNA] (PMID 12619901, 18809656, 22185406)
- Quercetin inhibits the reaction [the compound results in increased secretion of IL1B protein] (PMID 22869926, 23735482)
- RELA protein affects the reaction [the compound results in increased expression of IL1B protein] (PMID 33109608)
- resiniferatoxin promotes the reaction [the compound results in increased expression of IL1B protein] (PMID 17291600)
- Resveratrol analog inhibits the reaction [the compound results in increased secretion of IL1B protein] (PMID 23791078)
- Resveratrol inhibits the reaction [[the compound co-treated with Thioglycolates] results in increased expression of IL1B mRNA] (PMID 22698256)
- Resveratrol inhibits the reaction [the compound results in increased expression of and results in increased secretion of IL1B protein] (PMID 22952890)
- Resveratrol inhibits the reaction [the compound results in increased expression of IL1B] (PMID 19689081)
- Resveratrol inhibits the reaction [the compound results in increased expression of IL1B mRNA] (PMID 20712904, 22363816, 22698256)
- Resveratrol inhibits the reaction [the compound results in increased expression of IL1B protein] (PMID 20712904, 21284090, 22363816)
- Resveratrol inhibits the reaction [the compound results in increased secretion of IL1B protein] (PMID 22118570)
- rhoifolin inhibits the reaction [the compound results in increased secretion of IL1B protein] (PMID 32617861)
- [Rimonabant co-treated with SR 144528] inhibits the reaction [OMDM-1 cpd inhibits the reaction [the compound results in increased secretion of IL1B protein]] (PMID 15748152)
- Rimonabant inhibits the reaction [OMDM-1 cpd inhibits the reaction [the compound results in increased secretion of IL1B protein]] (PMID 15748152)
- Rimonabant promotes the reaction [the compound results in increased secretion of IL1B protein] (PMID 15748152)
- [RORA protein affects the susceptibility to the compound] which affects the expression of IL1B (PMID 28698385)
- Rosiglitazone inhibits the reaction [the compound results in increased secretion of IL1B protein] (PMID 17950491)
- S-allylcysteine inhibits the reaction [[the compound co-treated with Galactosamine] results in increased expression of IL1B protein] (PMID 32453893)
- salvianolic acid B inhibits the reaction [the compound results in increased secretion of IL1B protein] (PMID 24991814)
- SB 203580 inhibits the reaction [the compound results in increased expression of IL1B mRNA] (PMID 20712904)
- [Selenium co-treated with the compound co-treated with IL4 protein] results in decreased expression of IL1B mRNA (PMID 21775527)
- sesamol inhibits the reaction [the compound results in increased secretion of IL1B protein] (PMID 30261164)
- Silicon Dioxide analog promotes the reaction [the compound results in increased secretion of IL1B protein] (PMID 27311643)
- [Silicon Dioxide co-treated with the compound] results in increased expression of IL1B mRNA (PMID 22273745)
- [Silicon Dioxide co-treated with the compound] results in increased secretion of IL1B protein (PMID 22273745)
- Silymarin inhibits the reaction [[the compound co-treated with Galactosamine] results in increased expression of IL1B mRNA] (PMID 35691465)
- Silymarin inhibits the reaction [[the compound co-treated with Galactosamine] results in increased expression of IL1B protein] (PMID 35691465)
- sinapinic acid inhibits the reaction [the compound results in increased expression of IL1B mRNA] (PMID 18841975)
- Sirolimus inhibits the reaction [Ethylene Chlorohydrin promotes the reaction [the compound results in increased expression of IL1B mRNA]] (PMID 31499194)
- [Sirolimus results in decreased activity of MTOR protein] inhibits the reaction [Resveratrol inhibits the reaction [the compound results in increased expression of IL1B mRNA]] (PMID 22363816)
- [Sirolimus results in decreased activity of MTOR protein] inhibits the reaction [Resveratrol inhibits the reaction [the compound results in increased expression of IL1B protein]] (PMID 22363816)
- sirtinol inhibits the reaction [Resveratrol inhibits the reaction [the compound results in increased secretion of IL1B protein]] (PMID 23973301)
- SN50 peptide inhibits the reaction [the compound results in increased expression of IL1B mRNA] (PMID 33377310)
- SN50 peptide inhibits the reaction [the compound results in increased expression of IL1B protein] (PMID 33377310)
- [sodium arsenite results in increased abundance of Arsenic] inhibits the reaction [the compound results in increased expression of IL1B mRNA] (PMID 33049506)
- [sodium arsenite results in increased abundance of Arsenic] inhibits the reaction [the compound results in increased secretion of IL1B protein] (PMID 33049506)
- soyasaponin Ab inhibits the reaction [the compound results in increased expression of IL1B protein] (PMID 22060784)
- soyasaponin I inhibits the reaction [the compound results in increased expression of IL1B protein] (PMID 20923188)
- spinasterol inhibits the reaction [the compound results in increased expression of IL1B mRNA] (PMID 36671029)
- SR 144528 inhibits the reaction [OMDM-1 cpd inhibits the reaction [the compound results in increased secretion of IL1B protein]] (PMID 15748152)
- [SR 48968 co-treated with SR 140333] inhibits the reaction [the compound results in increased expression of IL1B protein] (PMID 17291600)
- STAT3 protein inhibits the reaction [prim-O-glucosylcimifugin inhibits the reaction [the compound results in increased expression of IL1B protein]] (PMID 28839360)
- Sterols inhibits the reaction [the compound results in increased expression of IL1B mRNA] (PMID 33631283)
- Sterols inhibits the reaction [the compound results in increased secretion of IL1B protein] (PMID 33631283)
- stigmast-7-enol inhibits the reaction [the compound results in increased expression of IL1B mRNA] (PMID 36671029)
- Tetrahydropapaveroline inhibits the reaction [the compound results in increased expression of IL1B mRNA] (PMID 8186192)

Compound: Lipopolysaccharides (MeSH D008070)
